(R)-pantothenate biosynthesis in Staphylococcus aureus (strain NCTC 8325 / PS 47)

Class: Cofactor biosynthesis

Sub-pathway: (R)-pantoate from 3-methyl-2-oxobutanoate
Step 1 of 2: 3-methyl-2-oxobutanoate hydroxymethyltransferase, gene panB (SAOUHSC_02919), UniProt Q2FV21, EC 2.1.2.11
  (6R)-5,10-methylene-5,6,7,8-tetrahydrofolate + 3-methyl-2-oxobutanoate + H2O = 2-dehydropantoate + (6S)-5,6,7,8-tetrahydrofolate [RHEA:11824]
  Cofactors: Mg(2+)
  Location: Cytoplasm
  Function: Catalyzes the reversible reaction in which hydroxymethyl group from 5,10-methylenetetrahydrofolate is transferred onto alpha-ketoisovalerate to form ketopantoate.
  Evidence for the pathway: by sequence model

Sub-pathway: beta-alanine from L-aspartate
Step 1 of 1: Aspartate 1-decarboxylase, gene panD (SAOUHSC_02916), UniProt Q2FV23, EC 4.1.1.11
  L-aspartate + H(+) = beta-alanine + CO2 [RHEA:19497]
  Cofactors: pyruvate
  Location: Cytoplasm
  Function: Catalyzes the pyruvoyl-dependent decarboxylation of aspartate to produce beta-alanine.
  Evidence for the pathway: by sequence model

Sub-pathway: (R)-pantothenate from (R)-pantoate and beta-alanine
Step 1 of 1: Pantothenate synthetase, gene panC (SAOUHSC_02918), UniProt Q2FV22, EC 6.3.2.1
  (R)-pantoate + beta-alanine + ATP = (R)-pantothenate + AMP + diphosphate + H(+) [RHEA:10912]
  Location: Cytoplasm
  Function: Catalyzes the condensation of pantoate with beta-alanine in an ATP-dependent reaction via a pantoyl-adenylate intermediate.
  Evidence for the pathway: by sequence model
